Pathway figure: Transcriptional Instability during Evolving Sepsis May Limit Biomarker Based Risk Stratification
Paper: Transcriptional Instability during Evolving Sepsis May Limit Biomarker Based Risk Stratification. Antonia Kwan, et al. PLoS One. 2013;8(3):e60501. PMC3609793, F3

Caption: Example of a gene network derived from genes uniquely regulated at 48 hours, comprising 3 merged networks consisting of 444 genes (red, increased expression; green, decreased expression) as derived from Ingenuity Pathway Analysis. Selected regions of the network are highlighted, consisting of genes involved in: (a) Antimicrobial response, Inflammatory response, Cell-To-Cell Signaling and Interaction (“MX1 genes”, network score 23); (b) Cell Death, Cell Signaling, DNA Replication, Recombination and Repair (“CASP genes”, network score 33); (c) Cellular Development, Hematological System Development and Function, Hematopoiesis (“RB1 genes”, network score 37).
